CENPV
Organism: Homo sapiens
Identifier: Q7Z7K6
Protein name: Centromere protein V

Regulation collected from pathway and interaction resources:
Signalling regulators without a cited paper, each acts on CENPV: MOS [PhosphoPoint]

Intercellular roles and location: intracellular